cyprodinil
Rattus norvegicus, Comparative Toxicogenomics Database, MeSH C108338

Cyprodinil results in increased activity of protein:
- Ahr (PMID 28728110)
- Esr1 (PMID 33352482)

Cyprodinil results in decreased activity of protein:
- HSD3B4 (PMID 36470526)
